# References for The Mucin13 (Muc13) Family (TC 9.B.452)

Dhasmana, A., S. Dhasmana, S. Agarwal, S. Khan, S. Haque, M. Jaggi, M.M. Yallapu, and S.C. Chauhan. (2023). Integrative big transcriptomics data analysis implicates crucial role of MUC13 in pancreatic cancer. Comput Struct Biotechnol J 21: 2845-2857.